MNXR132132: reaction in the MetaNetX namespace

Reaction: Prostaglandin F synthase (MNXM168921) + NADPH (MNXM738702) = Prostaglandin F synthase-NADPH (MNXM168922)
Not balanced or not checked.

The same reaction in each source database:
- SABIO-RK 13555: NADPH + Prostaglandin F synthase = Prostaglandin F synthase-NADPH
